# L21_leader regulon

Organism: Lactobacillus fermentum IFO 3956
Source: RegPrecise 3
Regulator type: RNA regulatory element
Size: 3 genes in 1 operons
Method: comparative genomics reconstruction; positions are relative to the first gene's start codon

Regulated operons:
Operon rplU-ysxB-rpmA
  Element: CCCACAACTACAACC... at -83 (score 50.4)
  rplU (LAF_1269): LSU ribosomal protein L21p
  ysxB (LAF_1268): FIG139598: Potential ribosomal protein
  rpmA (LAF_1267): LSU ribosomal protein L27p

Biological process: Ribosome biogenesis
Regulator family: RF00559
Regulog: L21_leader - Lactobacillaceae
